MNXR99665: D-fructose transport via sodium cotransport

Reaction: beta-D-fructose (MNXM1364098) [side 1] + Na(+) (MNXM27) [side 1] = beta-D-fructose (MNXM1364098) [side 2] + Na(+) (MNXM27) [side 2]
Mass and charge balanced. Transport between compartments.
Compounds:
- beta-D-fructose (MNXM1364098; chebi:28645), C6H12O6, charge 0, SMILES OC[C@H]1O[C@](O)(CO)[C@@H](O)[C@@H]1O
- Na(+) (MNXM27; chebi:29101), Na, charge 1, SMILES [Na+]

The same reaction in each source database:
- BiGG FRUt4 (D-fructose transport via sodium cotransport): D-Fructose [cytosol] + Sodium [cytosol] = D-Fructose [extracellular] + Sodium [extracellular]
- VMH FRUt4: Sodium [extracellular] + D-Fructose [extracellular] => Sodium [cytosol] + D-Fructose [cytosol]
